Curated chemical-gene interactions, Comparative Toxicogenomics Database (part 2 of 3)
Organism: Homo sapiens

- MPZL1, MPZL2, MPZL3, MR1, MRE11, MRFAP1, MRGBP, MRM1, MRNIP, MROH6, MRPL16, MRPL19, MRPL2, MRPL21, MRPL28, MRPL3, MRPL33, MRPL35, MRPL46, MRPL50, MRPL54, MRPL55, MRPS10, MRPS14, MRPS15, MRPS16, MRPS17, MRPS18B, MRPS27, MRPS28, MRPS30, MRPS35, KGD4, MRPS6, MRPS9, MRS2, MRTFA, MRTFB, IRAG1, MS4A1, MS4A2, MS4A3, MSANTD3, MSANTD4, MSH2, MSH3, MSH5, MSH6, MSI2, MSL1, MSMO1, MSN, MSRA, MSRB1, MSRB2, MSRB3, MT1X, MTA2, MTA3, MTAP, MTARC1, MTBP, MTCH1, MTDH, MTERF1, MTERF3, MTF2, MTFMT, MTFP1, MTFR1, MTG2, MTHFD1, MTHFD2L, MTHFR, MTHFS, MTHFSD, MTIF2, MTM1, MTMR10, MTMR12, MTMR14, MTMR2, MTMR3, MTMR4, MTMR8, MTMR9, MTO1, MTOR, MTPN, MTR, MTREX, MTRF1L, MTRR, MTSS1, MTSS2, MTURN, MTUS1, MTX1, MTX3, MUC1, MUL1, MMUT, MVB12A, MVP, MX2, MXD1, MXD3, MXD4, MXI1, MYADM, MYBBP1A, MYBL1, MYBPC3, MYC, MYCBP, MYCBP2, MYCT1, MYD88, MYEOV, MYH11, MYH3, MYL12B, MYL5, MYL6, MYL9, MYLIP, MYLK, MYLK4, MYNN, MYO18A, MYO19, MYO1C, MYO1D, MYO1E, MYO1F, MYO5C, MYO6, MYO7B, MYO9A, MYO9B, MYOF, MYOM1, MYOM2, MYORG, MYPOP, MYSM1, N4BP1, N4BP2, N4BP2L1, N4BP3 (PMID 37042841)
- NAA10, NAA15, NAA16, NAA25, NAA30, NAA35, NAA38, NAA40, NAA60, NAALAD2, NABP1, NABP2, NACA, NACC2, NADK, NADK2, NADSYN1, NAE1, NAF1, NAGK, NAIF1, NAMPT, NANP, NANS, NAP1L1, NAP1L2, NAP1L3, NAPA, NAPB, NAPEPLD, NAPRT, NARF, NARS2, NAT10, NAT9, NATD1, NAV1, NBAS, NBEA, NBEAL1, NBEAL2, NBPF1, NBPF10, NBPF11, NBPF12, NBPF14, NBPF15, NBPF3, NCALD, NCAM1, NCAPD2, NCAPD3, NCAPG2, NCAPH, NCAPH2, NCBP1, NCBP2, NCDN, NCF1, NCF2, NCF4, NCK1, NCK2, NCKAP1, NCKAP1L, NCKAP5L, NCKIPSD, NUCLEOLIN, NCLN, NCOA3, NCOA4, NCOA5, NCOA7, NCOR1, NCOR2, NCR1, NCR3LG1, NCSTN, NDC1, NDC80, NDE1, NDEL1, NDFIP2, NDOR1, NDRG1, NDUFA1, NDUFA11, NDUFA2, NDUFA3, NDUFA5, NDUFAF4, NDUFAF7, NDUFB1, NDUFB10, NDUFB11, NDUFB3, NDUFB4, NDUFB6, NDUFB8, NDUFS1, NDUFS2, NDUFS5, NDUFS6, NDUFS7, NEB, NECAB1, NECAB3, NECAP1, NECTIN2, NECTIN3, NEDD1, NEDD4, NEDD4L, NEDD8, NEDD9, NEIL2, NEK1, NEK4, NEK6, NEK7, NEK9, NELFE, NELL2, NEMF, NEMP1, NEMP2, NEO1, NET1, NEU1, NEXN, NF1, NFAM1, NFAT5, NFATC1, NFATC2, NFATC3, NFE2, NFE2L1, NFE2L2, NFE2L3, NFIA, NFIC, NFIL3, NFKB1, NFKB2, NFKBIA, NFKBIB, NFKBID, NFKBIE, NFKBIL1 (PMID 37042841)
- NFKBIZ, NFX1, NFXL1, NFYC, NGRN, NHLRC2, NHLRC3, NHS, NHSL2, NID1, NIF3L1, NIFK, NINJ1, NINJ2, NINL, NIP7, NIPA1, NIPAL3, NIPSNAP3B, NIT1, NIT2, NKAP, NKAPD1, NKIRAS2, NKRF, NKTR, NKX3-1, NLE1, NLGN3, NLK, NLRC3, NLRP1, NLRP12, NLRP2, NLRP3, NLRP6, NLRP7, NLRX1, NMD3, NME6, NMI, NMNAT3, NMRK1, NMT1, NMT2, NMUR1, NNT, NOC3L, NOCT, NOD1, NOD2, NODAL, NOG, NOL10, NOL11, NOL12, NOL3, NOL6, NOL8, NOLC1, NOM1, NOMO1, NOMO2, NOP10, NOP14, NOP58, NOP9, NOS3, NOTCH1, NOXRED1, NPAT, NPC1, NPC2, NPEPL1, NPEPPS, NPHP4, NPIPB13, NPIPB15, NPL, NPR2, NPTN, NPTXR, NQO2, NR1D2, NR1H2, NR1I3, NR2C1, NR2C2, NR3C2, NR4A1, NR4A2, NR6A1, NRAS, NRBF2, NRBP1, NRDC, NREP, NRG1, NRGN, NRIP1, NRM, NRXN2, NSD1, NSD2, NSFL1C, NSMAF, NSMCE2, NSUN2, NSUN6, NT5C2, NT5C3A, NT5E, NT5M, NTAN1, NTNG2, NTPCR, NTRK1, NUAK2, NUB1, NUBPL, NUCB1, NUCB2, NUCKS1, NUDCD1, NUDCD3, NUDT12, NUDT16L1, NUDT17, NUDT19, NUDT2, NUDT21, NUDT4, NUDT5, NUDT6, NUDT9, NUF2, NUGGC, NUMA1, NUMB, NUMBL, NUP107, NUP133, NUP155, NUP160, NUP188, NUP205, NUP210, NUP214, NUP37, NUP43 (PMID 37042841)
- NUP54, NUP62, NUP85, NUP88, NUP98, NUP42, NUS1, NVL, NXF1, NXPE3, NXT2, OAF, OARD1, OAS2, OASL, OAT, OAZ1, OAZ2, OAZ3, OBSCN, OCEL1, ODC1, ODF2, ODF2L, CIMAP1B, OFD1, OGA, OGDH, OGFOD1, OGFR, OGFRL1, OGT, OLIG1, OMG, OPA1, OPHN1, OPLAH, OPN3, OPRL1, OPTN, OR2A1, OR2A42, OR2W3, OR4D1, ORAI2, ORC5, ORM1, ORM2, OS9, OSBP2, OSBPL10, OSBPL11, OSBPL1A, OSBPL2, OSBPL3, OSBPL5, OSCAR, OSER1, OSGEP, OSGEPL1, OSGIN1, OSGIN2, OSM, OSTF1, OTOF, OTUB1, OTUD1, OTUD3, OTUD4, OTUD5, OTUD6B, OTUD7B, OXA1L, OXCT1, OXER1, OXNAD1, OXTR, P2RX1, P2RX7, P2RY1, P2RY12, P2RY13, P2RY14, P2RY2, P3H4, P4HA1, P4HTM, PABIR1, PABPC1, PABPC1L, PABPN1, PACS1, PACSIN2, PADI2, PADI4, PAF1, PAFAH1B2, PAFAH2, PAG1, PAICS, PAIP2, PAIP2B, PAK1, PAK1IP1, PAK2, PAK6, PALB2, PALLD, PAM, PAN3, PANK1, PANK2, PANK3, PANK4, PANX1, PANX2, PAPLN, PAPSS1, PAPSS2, PAQR3, PAQR4, PAQR6, PAQR7, PAQR8, PARD3, PARD6A, PARG, PARL, PARM1, PARP1, PARP11, PARP15, PARP2, PARP8, PARP9, PARVB, PARVG, PATJ, PATL1, PAWR, PAX5, PAXBP1, PBLD, PBRM1, PBX1, PBX2, PBXIP1, PCBP1, PCBP2, PCBP3 (PMID 37042841)
- PCDH1, PCDH9, PCDHGA6, PCDHGB6, PCGF1, PCGF5, PCGF6, PCID2, PCIF1, PCM1, PCNP, PCNT, PCNX2, PCNX3, PCNX4, PCOLCE, PCSK5, PCSK6, PCSK7, PCTP, PCYOX1, PCYT1A, PCYT1B, PDAP1, PDCD11, PDCD6, PDCD7, PDCL, PDE1B, PDE4B, PDE4DIP, PDE5A, PDE6C, PDE6D, PDGFA, PDGFB, PDGFC, PDGFD, PDGFRB, PDHX, PDIA4, PDIA5, PDIA6, PDIK1L, PDLIM1, PDLIM2, PDLIM7, PDP1, PDP2, PDPR, PDS5A, PDS5B, PDSS1, PDSS2, PDXDC1, PDXK, PDZD2, PDZD4, PDZK1, PDZK1IP1, PEAK1, PEAK3, PEAR1, PECAM1, PEF1, PEG10, PELI1, PELI2, PEMT, PER1, PER2, PER3, PET100, PEX1, PEX11A, PEX11G, PEX13, PEX16, PEX3, PF4, PF4V1, PFAS, PFDN5, PFKFB3, PFKFB4, PFKL, PFKM, PFKP, PFN1, PGAM1, PGAM5, PGAP1, PGAP2, PGBD2, PGBD4, PGCKA1, PGD, PGGHG, PGGT1B, PGK1, PGLS, PGLYRP1, PGM1, PGM2, PGM2L1, PGM3, PGM5, PGP, PGRMC1, PGS1, PHACTR1, PHACTR2, PHACTR4, PHAX, PHB2, PHC1, PHC2, PHC3, PHF1, PHF10, PHF12, PHF14, PHF2, PHF21A, PHF23, PHF5A, PHF6, PHGDH, PHIP, PHKB, PHKG1, PHKG2, PHLDB2, PHLPP1, PHLPP2, PHOSPHO1, PHOSPHO2, PHTF1, PHTF2, PI3, PI4K2B, PI4KB, PIAS2, PIAS4, PIBF1, PICALM, PICK1, PID1, PIGB, PIGF (PMID 37042841)
- PIGH, PIGK, PIGM, PIGN, PIGP, PIGQ, PIGT, PIGW, PIGX, PIK3C2A, PIK3C2B, PIK3CD, PIK3CG, PIK3R3, PIK3R4, PIK3R5, PIK3R6, PIKFYVE, PILRA, PIM2, PIM3, PIN1, PINK1, PIP4K2A, PIP4K2B, PIP4P1, PIP4P2, PIP5K1B, PISD, PITPNA, PITPNM1, PITPNM2, PITRM1, PJA1, PKD1, PKD2, PKD2L2, PKDREJ, PKHD1L1, PKIA, PKIG, PKN2, PLA2G12A, PLAAT3, PLA2G4C, PLA2G6, PLAC8, PLAC9, PLAG1, PLAGL1, PLAUR, PLB1, PLBD1, PLCB2, PLCD1, PLCD3, PLCE1, PLCG1, PLCG2, PLCXD2, PLD2, PLD3, PLEC, PLEK, PLEKHA1, PLEKHA3, PLEKHA5, PLEKHA8, PLEKHF1, PLEKHG1, PLEKHG3, PLEKHG6, PLEKHM1, PLEKHM2, PLEKHO1, PLEKHO2, PLIN2, PLIN3, PLIN4, PLIN5, PLK2, PLK3, PLK4, PLOD1, PLP2, PLPBP, PLPP1, PLPP5, PLPP6, PLPPR2, PLRG1, PLSCR1, PLTP, PLXNA1, PLXNA2, PLXNA3, PLXNA4, PLXNB3, PLXNC1, PM20D1, PM20D2, PMAIP1, PMEPA1, PMF1, PML, PMM1, PMM2, PMPCA, PMPCB, PMS1, PMS2, PNKP, PNMA1, PNOC, PNP, PNPLA1, PNPLA2, PNPLA6, PNPLA7, PNPO, PNPT1, PNRC1, PNRC2, POC5, PODN, POFUT1, POFUT2, POFUT3, POFUT4, POGK, POGLUT1, POGZ, POLA1, POLA2, POLB, POLD4, POLDIP2, POLE, POLE2, POLE4, POLG, POLG2, POLH, POLI, POLK, POLM, POLQ, POLR1A, POLR1B, POLR1D (PMID 37042841)
- POLR1E, POLR2B, POLR2C, POLR2D, POLR2E, POLR2F, POLR2G, POLR2I, POLR2J, POLR2J2, POLR2J3, POLR2L, POLR2M, POLR3A, POLR3C, POLR3D, POM121C, POMK, POMP, PON2, POP1, POR, POT1, PP2D1, PPARA, PPARD, PPARGC1B, PPAT, PPBP, PPCDC, PPCS, PPDPF, PPFIBP1, PPHLN1, PPIB, PPIE, PPIF, PPIP5K1, PPIP5K2, PPL, PPM1B, PPM1D, PPM1F, PPM1H, PPM1K, PPM1L, PPM1M, PPME1, PPP1CA, PPP1CB, PPP1CC, PPP1R10, PPP1R11, PPP1R12B, PPP1R12C, PPP1R13B, PPP1R14A, PPP1R15A, PPP1R16B, PPP1R18, SAXO4, PPP1R35, PPP1R3B, PPP1R3D, PPP1R7, PPP1R9B, PPP2CA, PPP2R1B, PPP2R2A, PPP2R2B, PPP2R2D, PPP2R3B, PPP2R3C, PPP2R5A, PPP2R5B, PPP2R5E, PPP3CA, PPP3CB, PPP3CC, PPP3R1, PPP4C, PPP4R1, PPP4R2, PPP4R3B, PPP5C, PPP6R2, PPRC1, PPT1, PPTC7, PQBP1, SLC66A1, PRAF2, PRAG1, PRAM1, PRCC, PRCP, PRDM11, PRDM15, PRDM2, PRDM4, PRDM8, PRDX3, PRDX5, PRDX6, PRELID1, PREP, PREPL, PREX1, PRF1, PRH1, PRIM1, PRIM2, PRIMPOL, PRKAA1, PRKAB2, PRKACA, PRKACB, PRKAG1, PRKAG2, PRKAR1A, PRKAR1B, PRKAR2A, PRKAR2B, PRKCA, PRKCD, PRKCH, PRKCI, PRKCQ, PRKCSH, PRKCZ, PRKD2, PRKD3, PRKDC, PRKRIP1, PRKX, PRMT2, PRMT3, PRMT5, PRMT6, PRMT9, PROB1, PROC, PROK2, PROS1, PROSER1, PROSER2, PROSER3, PROX2, PRPF19, PRPF3 (PMID 37042841)
- PRPF39, PRPF4, PRPF40B, PRP4K, PRPF8, PRPS2, PRR12, PRR13, PRR14, PRR14L, PRR33, PRR5L, PRR7, PRRC1, PRRC2A, PRRC2B, PRRC2C, PRRG4, PRSS23, PRSS36, PRTFDC1, PRUNE1, PRXL2A, PSAP, PSAT1, PSD, PSD3, PSD4, PSEN1, PSEN2, PSENEN, PSIP1, PSMA1, PSMA4, PSMA7, PSMB1, PSMB10, PSMB3, PSMB4, PSMB6, PSMB7, PSMB8, PSMB9, PSMC1, PSMC3IP, PSMC4, PSMC6, PSMD1, PSMD13, PSMD14, PSMD2, PSMD4, PSMD5, PSMD6, PSMD8, PSMD9, PSME1, PSME3, PSME4, PSMF1, PSRC1, PSTPIP1, PTAFR, PTAR1, PTCD1, PTCD2, PTCD3, PTCH1, PTCRA, PTEN, PTER, PTGDR, PTGDR2, PTGER2, PTGFRN, PTGIR, PTGS1, PTGS2, PTK2, PTK2B, PTK7, PTMS, PTOV1, PTP4A3, PTPDC1, PTPN11, PTPN13, PTPN18, PTPN22, PTPN4, PTPN6, PTPN7, PTPN9, PTPRA, PTPRB, PTPRE, PTPRK, PTPRM, PTPRN2, PTPRO, PTPRS, PTRHD1, PTS, PTTG1IP, PUM1, PUM3, PURA, PUS10, PUS3, PUS7, PUS7L, PXMP4, PXN, PXYLP1, PYCARD, PYGB, PYGL, PYGM, PYHIN1, PYROXD1, QKI, QNG1, QPCT, QPCTL, QRICH1, QRSL1, QSER1, QSOX1, QTGAL, R3HDM1, R3HDM2, R3HDM4, RAB11B, RAB11FIP1, RAB11FIP3, RAB11FIP4, RAB18, RAB1A, RAB1B, RAB20, RAB21, RAB24, RAB27B, RAB29, RAB2A, RAB30, RAB31, RAB33A, RAB34, RAB35 (PMID 37042841)
- RAB36, RAB39B, RAB3A, RAB3D, RAB3GAP2, RAB40C, RAB43, RAB44, RAB4A, RAB5A, RAB5B, RAB5C, RAB5IF, RAB6A, RAB6B, RAB7A, RAB8A, RABAC1, RABEP1, RABEPK, RABGAP1, RABGEF1, RABGGTA, RABL3, RAC1, RAC2, RACK1, RAD1, RAD17, RAD18, RAD21, RAD23B, RAD50, RAD51D, RAD52, RAD54L2, RAD9A, RADX, RAF1, RAG1, RAI1, RALA, RALB, RALBP1, RALGAPA1, RALGAPA2, RALGAPB, RALGPS2, RALY, RAMAC, RANBP2, RANBP3, RANBP6, RANBP9, RAP1A, RAP1B, RAP1GAP, RAP1GDS1, RAP2A, RAP2B, RAP2C, RAPGEF2, RAPGEFL1, RAPSN, RARA, RARG, RARS2, RASA1, RASA2, RASA3, RASA4, RASGEF1A, RASGRF2, RASGRP1, RASGRP2, RASGRP3, RASGRP4, RASL11A, RASSF2, RASSF3, RASSF5, RB1, RBAK, RBBP4, RBBP5, RBBP6, RBBP9, RBCK1, RBFOX3, RBKS, RBL1, RBL2, RBM10, RBM12B, RBM15, RBM15B, RBM18, RBM19, RBM22, RBM23, RBM26, RBM28, RBM39, RBM41, RBM42, RBM43, RBM45, RBM47, RBM5, RBM6, RBM7, RBMX, RBP5, RBP7, RBPJ, RBPMS2, RC3H2, RCAN2, RCAN3, RCBTB2, RCC2, RCCD1, RCE1, RCHY1, RCL1, RCN1, RCN3, RCOR1, RCSD1, RDH11, RDH14, RDX, REC8, RECK, RECQL, REEP3, REEP4, REEP5, REL, RELA, RELB, RELL1, RELT, REM2, RENBP, REPS2, RER1, RERE, REST, RETN (PMID 37042841)
- RETREG1, RETREG2, REV3L, REXO1, REXO2, RFC1, RFC2, RFESD, RFFL, RFK, RFLNB, RFNG, RFTN1, RFTN2, RFX1, RFX2, RFX5, RFX7, RFXANK, RGL1, RGL2, RGL4, RGMB, RGPD8, RGS1, RGS10, RGS12, RGS14, RGS17, RGS18, RGS19, RGS2, RGS6, RGS9, RHBDD1, RHBDD2, RHBDF2, RHBDL1, RHD, RHEB, RHEX, RHOA, RHOB, RHOBTB1, RHOBTB2, RHOF, RHOG, RHOH, RHOQ, RHOT1, RHOT2, RHOU, RHPN1, RIBC1, RIC8A, RIC8B, RIF1, RILP, RILPL1, RILPL2, RIMKLB, RIMS3, RIN3, RING1, RIOK1, RIOK2, RIOK3, RIOX1, RIOX2, RIPK2, RIPK3, RIPOR1, RIPOR2, RIT1, RMDN1, RMDN3, RMND5A, RMP24, RMP64, RNASE2, RNASE6, RNASEH1, RNASEK, RNASET2, RNF10, RNF103, RNF11, RNF111, RNF112, RNF114, RNF121, RNF122, RNF123, RNF13, RNF130, RNF135, RNF138, RNF139, RNF14, RNF141, RNF144A, RNF144B, RNF145, RNF149, RNF157, ARK2C, RNF166, RNF167, RNF170, RNF175, RNF181, RNF185, RNF19B, RNF20, RNF213, RNF215, RNF216, OBI1, RNF220, RNF227, RNF24, RNF31, RNF39, RNF41, RNF44, RNF5, RNF6, RNF7, RNF8, RNGTT, RNH1, RNMT, RNPC3, RNPEP, RNPEPL1, ROCK2, ROGDI, ROMO1, ROPN1L, RORA, RORC, RP2, RPA1, RPA2, RPAP1, RPAP2, RPE, RPF2, RPGR, RPGRIP1 (PMID 37042841)
- RPGRIP1L, RPH3A, RPL10, RPL10A, RPL11, RPL12, RPL15, RPL18, RPL18A, RPL23, RPL26, RPL26L1, RPL27, RPL27A, RPL28, RPL29, RPL31, RPL32, RPL34, RPL35A, RPL36A, RPL36AL, RPL37, RPL37A, RPL38, RPL39, RPL41, RPL5, RPL7A, RPL7L1, RPL9, RPLP1, RPN1, RPP38, RPP40, RPRD1A, RPRD2, RPS11, RPS13, RPS14, RPS15, RPS15A, RPS16, RPS18, RPS19BP1, RPS21, RPS24, RPS25, RPS26, RPS27, RPS29, RPS3, RPS5, RPS6KA1, RPS6KA5, RPS6KB1, RPS6KB2, RPS6KC1, RPS9, RPTOR, RPUSD1, RRAGC, RRAGD, RRAS2, RRM1, RRM2B, RRN3, RRP12, RSBN1, RSBN1L, RSF1, RSL1D1, RSRC1, RSRP1, RSU1, RTF2, RTKN, RTKN2, RTL6, RTL8A, RTN2, RTN3, RTN4, RTN4IP1, RTN4R, RTTN, RUBCNL, RUFY1, RUFY2, RUFY3, RUNX1, RUNX2, RUSC2, RUVBL1, RWDD2B, RWDD3, RXRA, RXRB, RXYLT1, RYBP, S100A10, S100A11, S100A12, S100A4, S100A6, S100A8, S100A9, S100P, S100Z, S1PR1, S1PR2, S1PR4, S1PR5, SACM1L, SACS, SAFB, SAFB2, SALL2, SAMD12, SAMD14, SAMD3, SAMD4B, SAMD8, SAMD9, SAMD9L, SAMHD1, SAMSN1, SAMTOR, SAP130, SAP18, SAP30, SAP30BP, SAPCD2, SARAF, SARDH, SART1, SART3, SASH3, SASS6, SAT1, SAT2, SATB1, SATB2, SAV1, SAYSD1, SBDS, SBF2, SBK1, SBNO1, SBNO2 (PMID 37042841)
- SCAF1, SCAF4, SCAI, SCAMP2, SCAND1, SCAP, SCAPER, SCARF1, SCARF2, SCART1, SCD, SCD5, SCFD2, SCLT1, SCML4, SCN3A, SCNM1, SCNN1A, SCO2, SCOC, SCP2, SCPEP1, SCRN1, SCUBE3, SCYL1, SDAD1, SDC4, SDCBP, SDCBP2, SDE2, SDF2, SDF4, SDHAF2, SDHB, SDHC, SDHD, SDK2, SDR42E1, SEC11A, SEC13, SEC14L1, SEC14L5, SEC16A, SEC22C, SEC23A, SEC23B, SEC23IP, SEC24A, SEC31A, SEC61A2, SEC61B, SEC63, SECISBP2L, SECTM1, SEH1L, SEL1L3, SELENOF, SELENOI, SELENOK, SELENOO, SELENOP, SELENOT, SELL, SELP, SELPLG, SEMA3B, SEMA4A, SEMA4B, SEMA4D, SEMA4F, SEMA4G, SEMA6A, SEMA6B, SEMA6C, SEMA7A, SENP1, SENP2, SENP5, SEPHS1, SEPSECS, SEPTIN11, SEPTIN2, SEPTIN4, SEPTIN6, SEPTIN7, SEPTIN8, SERBP1, SERF2, SERINC1, SERINC5, SERP1, SERPINA1, SERPINB1, SERPINB6, SERPINB8, SERPINB9, SERPINE2, SERPING1, SERPINH1, SERPINI1, SERTAD1, SERTAD3, SESN1, SESN2, SESN3, SETBP1, SETD1A, SETD1B, SETD2, SETD3, SETD6, SETD9, SETDB2, SETMAR, SETX, SF1, SF3A1, SF3B2, SF3B3, SF3B4, SF3B5, SF3B6, SFMBT1, SFMBT2, SFN, SFT2D1, SFXN1, SFXN5, SGCB, SGK1, SGMS1, SGO2, SGPP1, SGSM1, SGSM2, SGSM3, SGTA, SH2B2, SH2D1A, SH2D1B, SH2D3C, SH3BGRL2, SH3BGRL3, SH3BP2, SH3BP5, SH3BP5L, MNMIP1, SH3GL1, SH3GLB1, SH3GLB2 (PMID 37042841)
- SH3KBP1, SH3PXD2A, SH3RF1, SH3TC2, SH3YL1, SHARPIN, SHC1, SHISA4, SHISA5, SHKBP1, SHLD2, SHOC2, SHPRH, SHQ1, SHROOM1, SHROOM4, SIAE, SIAH1, SIDT1, SIGLEC10, SIGLEC5, SIGLEC7, SIGLEC9, SIK2, SIKE1, SIMC1, SIN3A, SIN3B, SINHCAF, SIPA1, SIPA1L1, SIPA1L2, SIPA1L3, SIRPA, SIRPB1, SIRPB2, SIRT2, SIRT5, SIRT6, SIRT7, SIVA1, SIX5, SKA2, SKI, SKIC2, SKP1, SKP2, SLA, SLA2, SLAIN1, SLAIN2, SLAMF1, SLAMF6, SLAMF7, SLBP, SLC10A7, SLC11A1, SLC12A2, SLC12A4, SLC12A6, SLC12A7, SLC12A9, SLC14A1, SLC15A2, SLC15A3, SLC15A4, SLC16A1, SLC16A10, SLC16A3, SLC16A5, SLC16A7, SLC18A2, SLC19A1, SLC19A2, SLC20A2, SLC22A15, SLC22A23, SLC22A4, SLC23A1, SLC24A1, SLC24A3, SLC25A1, SLC25A11, SLC25A12, SLC25A13, SLC25A14, SLC25A15, SLC25A23, SLC25A24, SLC25A25, SLC25A28, SLC25A29, SLC25A3, SLC25A30, SLC25A35, SLC25A36, SLC25A37, SLC25A42, SLC25A43, SLC25A44, SLC25A46, SLC25A5, SLC25A53, SLC25A6, SLC26A2, SLC26A6, SLC29A1, SLC2A11, SLC2A13, SLC2A3, SLC2A5, SLC2A9, SLC30A4, SLC30A5, SLC30A6, SLC30A7, SLC30A9, SLC31A1, SLC31A2, SLC33A1, SLC35A1, SLC35A2, SLC35A3, SLC35B1, SLC35B3, SLC35B4, SLC35D1, SLC35D4, SLC35E3, SLC35F2, SLC35G1, SLC35H1, SLC37A1, SLC37A3, SLC38A1, SLC38A10, SLC38A6, SLC38A9, SLC39A10, SLC39A13, SLC39A14, SLC39A6, SLC39A7, SLC39A8, SLC41A1, SLC43A1, SLC43A2, SLC44A1, SLC44A2, SLC45A3 (PMID 37042841)
- SLC45A4, SLC46A3, SLC48A1, SLC49A3, SLC4A10, SLC4A3, SLC4A4, SLC4A7, SLC4A8, SLC50A1, SLC51A, SLC5A3, SLC5A9, SLC66A2, SLC67A1, SLC68A1, SLC6A12, SLC6A4, SLC6A6, SLC6A8, SLC71A2, SLC7A1, SLC7A6, SLC7A6OS, SLC7A7, SLC7A8, SLC8A1, SLC8A3, SLC8B1, SLC9A1, SLC9A6, SLC9A7, SLC9A8, SLC9A9, SLC9B2, SLC9D1, SLCO3A1, SLCO4C1, SLF2, SLFN11, SLFN12, SLFN12L, SLFN13, SLFN14, SLFN5, SLIRP, SLIT1, SLPI, SLTM, SLU7, SLX4, SMAD1, SMAD3, SMAD4, SMAD5, SMAD7, SMAP1, SMAP2, SMARCA2, SMARCA4, SMARCA5, SMARCAD1, SMARCAL1, SMARCC1, SMARCD2, SMARCD3, SMARCE1, SMC1A, SMC2, SMC3, SMC4, SMC5, SMC6, SMCO4, SMG1, SMG5, SMG6, SMG8, SMIM10L1, SMIM13, SMIM14, SMIM15, SMIM26, TZMP1, SMIM29, SMIM30, SMIM5, SMIM7, SMKR1, SMNDC1, SMOX, SMPD2, SMPD3, SMPDL3A, SMS, SMTNL1, SMUG1, SMURF1, SMYD2, SMYD4, SNAI3, SNAP29, SNAPC3, SNAPC4, SNCA, SNF8, SNIP1, SNPH, SNRK, SNRNP200, SNRNP25, SNRNP35, SNRNP70, SNRPB, SNRPD2, SNTB1, SNTB2, SNUPN, SNW1, SNX10, SNX11, SNX12, SNX14, SNX19, SNX2, SNX20, SNX21, SNX24, SNX25, SNX27, SNX29, SNX3, SNX32, SNX4, SNX9, SOCS1, SOCS3, SOCS4, SOCS5, SOCS6, SOCS7, SOD2, MTCL2, SON, SORBS1, SORD, SORL1, SOS1, SP110, SP140 (PMID 37042841)
- SP140L, SP2, SP3, SP4, SPACA6, SPAG1, SPAG16, SPAG4, SPAG9, SPARC, SPATA13, SPATA2, SPATA2L, AFG2A, AFG2B, SPATA6, SPATS2, SPCS1, SPCS3, SPDL1, SPDYE6, SPECC1, SPEF2, SPEN, SPG11, SPG21, SPI1, SPIB, SPIDR, SPIN1, SPIN3, SPIN4, SPINT1, SPIRE1, SPN, SPNS2, SPNS3, SPOCD1, SPON2, SPOP, SPOPL, SPRED1, SPRED3, SPRTN, SPRYD3, SPRYD7, SPSB3, SPTAN1, SPTB, SPTBN1, SPTBN5, SPTLC1, SPTSSB, SPX, SQLE, SQOR, SQSTM1, SRA1, SRC, SRCAP, SRD5A3, SREBF1, SREBF2, SREK1, SREK1IP1, SRF, SRFBP1, SRGAP2B, SRGAP2C, SRGN, SRI, SRP14, SRP19, SRP54, SRP68, SRP72, SRPK1, SRPK2, SRPRA, SRPRB, SRR, SRRD, SRRT, SRSF11, SRSF2, SRSF4, SRSF5, SRSF7, SRSF8, SRSF9, SRXN1, SS18, SS18L2, SSB, SSBP1, SSBP2, SSBP3, SSH1, SSH2, SSH3, SSNA1, SSPN, SSR2, SSRP1, ZNRD2, SSU72, SSX2IP, ST20, ST3GAL1, ST3GAL2, ST3GAL3, ST3GAL4, ST3GAL5, ST3GAL6, ST6GAL1, ST6GALNAC3, ST7, ST8SIA4, ST8SIA6, STAC3, STAG1, STAMBP, STAMBPL1, STAP1, STARD10, STARD3, STARD4, STARD5, STARD7, STARD8, STARD9, STAT3, STAT4, STAT5A, STAT5B, STAT6, STAU1, STBD1, STEAP4, STIM1, STK10, STK11, STK11IP, STK16, STK17B, STK26, STK3, STK35, STK38, STK38L (PMID 37042841)
- STK39, STK40, STMN1, STOM, STON2, STPG1, STRBP, STRIP2, STRN, STRN4, STX10, STX11, STX12, STX16, STX16-NPEPL1, STX17, STX3, STX4, STX5, STX6, STXBP1, STXBP2, STXBP3, STXBP4, STXBP5, STYK1, STYX, STYXL1, SUB1, SUCLA2, SUCLG2, SUCO, SUDS3, SUGP1, SUGT1, SULF2, SULT1A1, SUMF1, SUMF2, SUMO1, SUMO2, SUOX, SUPT16H, SUPT5H, SURF1, SUSD1, SUSD2, SUSD6, SUV39H2, SUZ12, SVBP, SVIP, SWAP70, SWSAP1, SYAP1, SYCE1L, SYDE2, SYF2, SYK, SYNCRIP, SYNE1, SYNE2, SYNE3, SYNGAP1, SYNGR1, SYNGR2, SYNJ2, SYNJ2BP, SYNM, SYNPO, SYNRG, SYP, SYS1, SYT11, SYT17, SYT2, SYTL1, SYTL2, SYTL3, SYTL4, SYVN1, SZT2, TAB2, TACC3, TADA1, TADA2A, TADA2B, TADA3, TAF1, TAF10, TAF12, TAF13, TAF1A, TAF1B, TAF2, TAF4B, TAF5L, TAF7, TAF8, TAF9, TAFA2, TAGAP, TAGLN2, TAL1, TALDO1, TAMM41, TANGO2, TANGO6, TANK, TAOK1, TAOK2, TAP1, TAP2, TAPBP, TARBP1, TARS1, TARS3, TAS1R3, TAS2R4, TASL, TATDN3, TAX1BP1, TAFAZZIN, TBC1D1, TBC1D10A, TBC1D10B, TBC1D10C, TBC1D16, TBC1D17, TBC1D19, TBC1D2, TBC1D22A, TBC1D25, TBC1D30, TBC1D31, TBC1D32, TBC1D3D, TBC1D3E, TBC1D3L, TBC1D4, TBC1D5, TBC1D7, TBC1D9, TBC1D9B, TBCA, TBCB, TBCCD1, TBCEL, TBCK, TBKBP1 (PMID 37042841)
- TBL1X, TBL3, TBP, TBX21, TBXA2R, TBXAS1, TC2N, TCAF1, TCEA1, TCEAL9, TCEANC, TCERG1, TCF12, TCF19, TCF25, TCF3, TCF4, TCF7L1, TCF7L2, TCFL5, TCHP, TCIRG1, TCOF1, TCP11L2, TCTN1, TCTN3, TDG, TDP1, TDP2, TDRD3, TDRKH, TDRP, TEC, TECPR1, TECPR2, TEF, TEFM, TEN1-CDK3, TENM1, TEP1, TEPSIN, TERF1, TERF2, TERF2IP, TES, TESC, TESK2, TESMIN, TESPA1, TET1, TEX10, TEX2, TEX30, TEX9, TFAM, TFAP2E, TFCP2, TFDP1, TFDP2, TFE3, TFEB, TFPT, TG, TGDS, TGFA, TGFB1, TGFB1I1, TGFBR1, TGFBR3, TGFBRAP1, TGS1, THADA, THAP12, THAP4, THAP9, THBD, THBS1, THBS3, THBS4, THEM5, THEMIS, THEMIS2, THNSL1, THOC1, THOC2, THOC5, THTPA, THUMPD1, THUMPD2, THUMPD3, TIA1, TIAM1, TIAM2, TIGD2, TIGD3, TIGD6, TIGIT, TIMELESS, TIMM10, TIMM10B, TIMM17B, TIMM23B, TIMM8A, TIMM8B, TIMP2, TINF2, TIPARP, TIPIN, TK2, TKT, TLCD2, MEAK7, TLDC2, TLE3, TLE4, TLK1, TLK2, TLN1, TLR1, TLR2, TLR3, TLR4, TLR6, TLR7, TLR8, TM2D2, TM2D3, TM6SF1, TM7SF3, TM9SF2, TM9SF3, TMA16, TMA7, TMBIM1, TMBIM4, TMBIM6, TMC4, TMCC1, TMCC2, TMCC3, TMCO6, TMED1, TMED10, TMED3, TMED8, TMEM106B, TMEM106C, TMEM107, TMEM11, TMEM115 (PMID 37042841)
- TMEM117, TMEM120A, TMEM121B, TMEM127, TMEM128, TMEM131, TMEM131L, TMEM135, TMEM14A, TMEM14B, TMEM14C, TMEM150A, TMEM154, TMEM156, TMEM158, TMEM161B, TMEM163, TMEM164, TMEM165, TMEM167B, TMEM168, TMEM169, TMEM175, TMEM176A, TMEM176B, TMEM177, TMEM179B, TMEM18, TMEM181, TMEM182, TMEM183A, TMEM184B, TMEM184C, TMEM185A, FAABTP, TMEM191C, TMEM192, TMEM200A, TMEM205, TMEM208, TMEM209, TMEM216, TMEM222, TMEM229B, TMEM234, TMEM237, TMEM238, TMEM240, TMEM245, TMEM255A, TMEM258, TMEM259, TMEM260, TMEM263, TMEM273, TMEM33, TMEM38B, TMEM40, TMEM41A, TMEM41B, TMEM42, TMEM43, TMEM45B, TMEM50A, TMEM59, TMEM63B, TMEM64, TMEM67, TMEM68, TMEM71, TMEM80, TMEM86A, TMEM86B, TMEM87B, TMEM88, PGAP6, TMEM91, TMEM97, TMIGD2, TMOD1, TMOD3, TMPO, TMPRSS13, TMTC3, TMTC4, TMUB2, TMX1, TMX3, TMX4, TNF, TNFAIP2, TNFAIP3, TNFAIP8, TIPE1, TNFRSF10A, TNFRSF10B, TNFRSF10C, TNFRSF11A, TNFRSF12A, TNFRSF13B, TNFRSF14, TNFRSF1A, TNFRSF1B, TNFRSF4, TNFRSF8, TNFRSF9, TNFSF12, TNFSF13, TNFSF13B, TNFSF4, TNIK, TNIP1, TNIP2, TNIP3, TNK2, TNKS, TNKS2, TNNC2, TNNI2, TNNT1, TNNT3, TNPO1, TNRC18, TNRC6A, TNRC6C, TNS1, TNS3, TNXB, TOB1, TOB2, TOGARAM1, TOGARAM2, TOM1, TOM1L2, TOMM70, TOP2A, TOP2B, TOP3A, TOPBP1, TOPORS, TOR1A, TOR1AIP2, TOR2A, TOX, TOX2, TOX4, TP53, TP53BP1, TP53I11, TP53I3 (PMID 37042841)
- TP53INP1, TP53INP2, TP53RK, TPCN2, TPD52, TPD52L2, TPGS1, TPGS2, TPI1, TPK1, TPM1, TPM3, TPM4, TPMT, TPP2, TPPP3, TPR, TPRG1, TPRG1L, TPST1, TPST2, TPT1, TPX2, TRA2A, TRABD, TRABD2A, TRADD, TRAF1, IFT54, TRAF3IP2, TRAF3IP3, TRAF5, TRAF7, TRAFD1, TRAK2, TRAM1, TRAM2, TRAPPC1, TRAPPC10, TRAPPC11, TRAPPC13, TRAPPC2B, TRAPPC3, TRAPPC4, TRAPPC5, TRAPPC6B, TRAT1, TREM1, TREML1, TREML2, TRIB1, TRIB2, TRIB3, TRIM11, TRIM14, TRIM16L, TRIM21, TRIM25, TRIM27, TRIM28, TRIM32, TRIM35, TRIM37, TRIM39, TRIM4, TRIM41, TRIM44, TRIM52, TRIM56, TRIM58, TRIM59, TRIM62, TRIM66, TRIM68, TRIM74, TRIM8, TRIO, TRIOBP, TRIP11, TRIP12, TRIP6, TRIR, TRMO, TRMT10C, TRMT112, TRMT13, TRMT44, TRMT5, TRMT6, TRNT1, RO60, TRPC4AP, TRPC6, TRPM4, TRPM6, TRPM7, TRPT1, TRPV3, TRRAP, TRUB1, TSC1, TSC2, TSC22D1, TSC22D3, TSC22D4, TSEN15, TSEN2, TSEN34, TSG101, TSGA10, TSHZ1, TSHZ2, TSHZ3, TSN, TSPAN15, TSPAN18, TSPAN2, TSPAN3, TSPAN33, TSPAN4, TSPAN5, TSPAN9, TSPO, TSPOAP1, TSPYL5, TSR1, TSR3, TSSC4, TST, GFUS, TSTD1, TSTD2, TTBK2, TTC1, TTC12, TTC13, TTC14, TTC16, TTC17, TTC21B, TTC22, TTC24, IFT56, TTC27, TTC28, TTC3, IFT70A, TTC33, SKIC3, TTC38 (PMID 37042841)
- TTC39A, TTC39B, TTC39C, TTC5, TTC7B, TTC9, TTF2, TTI1, TTL, TTLL11, TTLL3, TTLL4, TTLL7, TTN, TTPAL, TTYH1, TTYH2, TUB, TUBA1A, TUBA8, TUBB, TUBB1, TUBB4A, TUBB4B, TUBE1, TUBGCP2, TUBGCP3, TUBGCP4, TUBGCP5, TUFT1, TULP4, TUSC2, TUT4, TWF2, POLR1F, TWNK, TWSG1, TXK, TXLNA, TXLNB, TXLNG, TXN, TXN2, TXNDC12, TXNDC17, TXNIP, TXNL1, TXNRD1, TXNRD3, TYK2, TYMP, TYMS, TYROBP, TYW1, TYW3, TYW5, U2AF1, U2AF1L4, U2AF2, U2SURP, UACA, UAP1L1, UBA1, UBA2, UBA3, UBA5, UBA52, UBA6, UBA7, UBAC1, UBALD1, UBALD2, UBAP1, UBAP2, UBASH3A, UBASH3B, UBC, UBE2A, UBE2B, UBE2C, UBE2D1, UBE2D2, UBE2D3, UBE2E1, UBE2G2, UBE2I, UBE2J2, UBE2L6, UBE2M, UBE2O, UBE2Q1, UBE2Q2, UBE2R2, UBE2S, UBE2V2, UBE2W, UBE3A, UBE3B, UBE3C, UBE4A, UBE4B, UBFD1, UBL4A, UBL5, UBL7, UBLCP1, UBN1, UBN2, UBOX5, UBP1, UBQLN1, UBR1, UBR2, UBR3, UBR4, UBR5, UBTD1, UBXN1, UBXN11, UBXN2A, UBXN2B, UBXN6, UBXN8, UCHL5, UCK1, UCK2, UCP2, UEVLD, UFC1, UFD1, UFL1, UFM1, UFSP2, UGDH, UHMK1, UHRF1, BLTP3A, UHRF2, UIMC1, ULK1, ULK2, UMAD1, UMPS, UNC119, UNC119B, UNC13D, UNC45B, UNC50, UNC93B1, UNG (PMID 37042841)
- UNKL, UPB1, UPF1, UPF3A, UPF3B, UPK3A, UPK3B, UPP1, UQCC1, UQCR10, UQCR11, UQCRB, UQCRC1, UQCRC2, UQCRFS1, UQCRHL, UQCRQ, URB1, URB2, URGCP, URI1, USB1, USE1, USF1, USF2, USF3, USO1, USP1, USP10, USP12, USP13, USP14, USP15, USP18, USP19, USP24, USP28, USP3, USP31, USP33, USP34, USP37, USP4, USP40, USP42, USP44, USP45, USP46, USP47, USP51, USP53, USP54, USPL1, UST, UTP11, UTP14A, UTP14C, UTP15, UTP18, UTP20, UTP23, UTP25, UTP3, UTP4, UTRN, UXS1, UXT, VAC14, VAMP1, VAMP2, VAMP3, VAMP4, VAMP7, VANGL1, VAPA, VARS1, VARS2, VASN, VASP, VAT1, VAV1, VAV2, VCL, VCP, VCPKMT, VDAC2, VDR, VEGFA, VEPH1, VEZT, VGLL4, VIL1, VIM, VIRMA, VKORC1, VKORC1L1, VLDLR, VMA12, VMA21, VMP1, VNN1, VNN2, VNN3P, VPS13A, VPS13B, VPS13C, VPS13D, VPS16, VPS18, VPS25, VPS28, VPS29, VPS33B, VPS35L, VPS36, VPS37A, VPS37B, VPS37C, VPS39, VPS45, VPS50, VPS54, VPS8, VPS9D1, VRK2, VRK3, VSIG10, VSIG2, VSIG4, VSIR, VSTM1, VTI1B, VWA5A, VWA7, VWA8, VWF, WAC, WARS1, WAS, WASF3, WASHC1, WASHC2A, WASHC5, WBP1, WBP2, WBP2NL, WDCP, WDFY3, WDHD1, WDPCP (PMID 37042841)
- WDR11, WDR12, WDR13, WDR20, WDR26, WDR27, WDR3, WDR35, WDR36, WDR37, WDR4, WDR41, WDR43, WDR44, WDR45, WDR45B, WDR55, WDR59, WDR5B, DYNC2I1, WDR7, WDR74, WDR75, WDR76, WDR81, WDR83, WDR86, WDR89, WDR91, DNAAF10, WDR97, WDSUB1, WDTC1, WEE1, WHAMM, WHR1, WHRN, WIPF2, WIPI1, WIPI2, WLS, WNK1, WNT16, WRAP73, WRN, WRNIP1, WTAP, WWC2, WWC3, WWP1, WWP2, XAB2, XAF1, XBP1, XCL2, XK, XKR8, XKRX, XPA, XPNPEP1, XPO1, XPO4, XPO5, XPO6, XPO7, XPOT, XRCC1, XRCC2, XRCC3, XRCC4, XRCC5, XRN1, XRN2, XYLB, XYLT1, YAE1, YARS1, YARS2, YBX1, YBX3, YEATS2, YES1, YIPF1, YIPF3, YIPF5, YKT6, YLPM1, YME1L1, YPEL1, YPEL3, YPEL5, YRDC, YTHDC2, YTHDF2, YWHAG, YWHAH, YWHAQ, YY1AP1, PTGR3, ZBED1, ZBED4, ZBED5, ZBP1, ZBTB1, ZBTB11, ZBTB14, ZBTB16, ZBTB17, ZBTB18, ZBTB2, ZBTB20, ZBTB21, ZBTB22, ZBTB24, ZBTB26, ZBTB32, ZBTB33, ZBTB34, ZBTB37, ZBTB38, ZBTB39, ZBTB4, ZBTB40, ZBTB41, ZBTB44, ZBTB47, ZBTB48, ZBTB49, ZBTB5, ZBTB6, ZBTB7B, TSLIG1, ZC3H12A, ZC3H12B, ZC3H12C, ZC3H12D, ZC3H13, ZC3H14, ZC3H18, ZC3H3, ZC3H6, ZC3H7B, ZC3H8, ZC3HAV1L, ZCCHC10, ZCCHC14, ZCCHC18, ZCCHC24, ZCCHC4, ZCWPW1 (PMID 37042841)
- ZDBF2, ZDHHC1, ZDHHC12, ZDHHC14, ZDHHC16, ZDHHC18, ZDHHC19, ZDHHC2, ZDHHC20, ZDHHC21, ZDHHC23, ZDHHC3, ZDHHC5, ZDHHC7, ZDHHC9, ZER1, ZFAND1, ZFAND2A, ZFAND2B, ZFAND3, ZFAND4, ZFAND5, ZFAND6, ZFC3H1, ZFHX3, ZFP1, ZFP14, ZFP2, ZFP28, ZFP3, ZFP30, ZFP36, ZFP36L1, ZFP36L2, ZFP37, ZFP41, ZFP62, ZFP64, ZFP69, ZFP69B, ZFP82, ZFP90, ZFP92, ZFPL1, ZFR, ZFYVE1, ZFYVE26, ZFYVE27, ZFYVE9, ZGPAT, ZGRF1, ZHX1, ZHX3, ZIK1, ZKSCAN1, ZKSCAN2, ZKSCAN3, ZKSCAN5, ZKSCAN7, ZKSCAN8, ZMAT1, ZMAT2, ZMAT3, ZMAT5, ZMIZ1, ZMYM1, ZMYM3, ZMYM4, ZMYND11, ZMYND15, ZMYND8, ZNF10, ZNF100, ZNF101, ZNF107, ZNF117, ZNF12, ZNF121, ZBTB35, ZNF132, ZNF133, ZNF134, ZNF135, ZNF138, ZNF14, ZNF140, ZNF141, ZNF142, ZNF143, ZNF146, ZNF154, ZNF155, ZNF16, ZNF160, ZNF17, ZNF175, ZNF18, ZNF180, ZNF181, ZNF184, ZNF185, ZNF189, ZNF195, ZNF197, ZNF2, ZNF200, ZNF202, ZNF211, ZNF219, ZNF22, ZNF222, ZNF224, ZNF225, ZNF226, ZNF227, ZNF23, ZNF232, ZNF234, ZNF235, ZNF236, ZNF239, ZNF24, ZNF248, ZNF25, ZNF253, ZNF254, ZNF256, ZNF257, ZNF260, ZNF263, ZNF266, ZNF267, ZNF268, ZNF273, ZNF274, ZNF275, ZNF28, ZNF280B, ZNF280C, ZNF281, ZNF283, ZNF286A, ZNF286B, ZNF287, ZNF292, ZNF30, ZNF300, ZNF302, ZNF304, ZNF316 (PMID 37042841)
- ZNF318, ZNF322, ZNF324B, ZNF326, ZNF329, ZNF333, ZNF337, ZNF33B, ZNF341, ZNF343, ZNF345, ZNF346, ZNF347, ZNF35, ZNF350, ZNF354A, ZNF354B, ZNF354C, ZNF367, ZNF37A, ZNF382, ZNF385A, ZNF394, ZNF404, ZNF407, ZNF41, ZNF418, ZNF419, ZNF420, ZNF426, ZNF43, ZNF430, ZNF431, ZNF432, ZNF436, ZNF438, ZNF441, ZNF443, ZNF446, ZNF449, ZNF45, ZNF451, ZNF460, ZNF461, ZNF467, ZNF468, ZNF469, ZNF470, ZNF471, ZNF473, ZNF480, ZNF483, ZNF484, ZNF485, ZNF486, ZNF487, ZNF501, ZNF502, ZNF503, ZNF507, ZNF510, ZNF511, ZNF513, ZNF514, ZNF516, ZNF518A, ZNF518B, ZNF519, ZNF525, ZNF526, ZNF527, ZNF528, ZNF529, ZNF530, ZNF532, ZNF540, ZNF543, ZNF544, ZNF546, ZNF548, ZNF549, ZNF550, ZNF551, ZNF552, ZNF554, ZNF555, ZNF557, ZNF558, ZNF559, ZNF561, ZNF562, ZNF566, ZNF567, ZNF568, ZNF569, ZNF570, ZNF571, ZNF573, ZNF578, ZNF580, ZNF581, ZNF582, ZNF583, ZNF585A, ZNF585B, ZNF586, ZNF587, ZNF587B, ZNF592, ZNF594, ZNF595, ZNF596, ZNF597, ZNF599, ZNF600, ZNF605, ZNF606, ZNF607, ZNF609, ZNF611, ZNF614, ZNF615, ZNF616, ZNF618, ZNF619, ZNF620, ZNF621, ZNF622, ZNF623, ZNF624, ZNF626, ZNF628, ZNF638, ZNF644, ZNF646, ZNF649, ZNF652, ZNF654, ZNF658, ZNF660, ZNF664, ZNF665, ZNF669, ZNF671, ZNF674, ZNF675, ZNF677, ZNF678, ZNF680, ZNF681 (PMID 37042841)

Compound: triphenyl phosphate (MeSH C005445)
